A compound

Properties
Formula: C13H19N6O8P
Exact mass: 418.1002
Mol weight: 418.30

Reactions
ATP + L-Alanine <=> Diphosphate + this compound (R12725, EC 6.2.1.67)
this compound + Peptidyl-carrier protein <=> AMP + L-Alanyl-[peptidyl-carrier protein] (R12726, EC 6.2.1.67)

The compound described above: (L-Alanyl)adenylate
KEGG compound C22363
Also called: L-Alanyl-adenylate; L-Alanyl-AMP

Cross-references
PubChem: 497619723
PDB-CCD: 5AL[PDBj]
